Protein: ulp1
Species: Schizosaccharomyces pombe
Database: Gene Ontology annotations (PomBase)
Regulator gene: SPBC19G7.09, SUMO deconjugating enzyme Ulp1

Targets (1):
- pmt3 (SPBC365.06), small ubiquitin-like modifier pmt3: target of deSUMOylase activity, direct assay, PMID 11884512; target of deSUMOylase activity, mutant phenotype, PMID 28552615; target of deSUMOylase activity, direct assay, PMID 39880258; target of SUMO-specific endopeptidase activity, direct assay, during or as part of protein processing, PMID 11884512; target of SUMO-specific endopeptidase activity, direct assay, during or as part of protein processing, PMID 24818994
